Thomas2014 - The effect of aspirin resistance on platelet metabolism (constraint-based modelling) (BioModels MODEL1401290000): Heme Degradation
Organism: an unnamed organism
2 reactions and 4 genes.

1. Heme oxygenase 1 (HOXG), EC 1.14.99.3
   3 O2 cytosol + Protoheme cytosol + 5 H+ cytosol + 3 Nicotinamide adenine dinucleotide phosphate - reduced cytosol → Carbon monoxide cytosol + 3 Nicotinamide adenine dinucleotide phosphate cytosol + Fe2+ cytosol + 3 H2O cytosol + Biliverdin cytosol  (cytosol)
   Genes: 3162 or 3163

2. Nad(p)h biliverdin reductase (BILIRED), EC 1.3.1.24
   H+ cytosol + Nicotinamide adenine dinucleotide phosphate - reduced cytosol + Biliverdin cytosol → Nicotinamide adenine dinucleotide phosphate cytosol + Bilirubin cytosol  (cytosol)
   Genes: 644 or 645

Genes: 644, 645, 3162, 3163